caffeoylquinic acid
Mus musculus, Comparative Toxicogenomics Database, MeSH C472707

Caffeoylquinic acid analog results in increased phosphorylation of protein:
- Akt1, Mapk1, Mapk3, Mapk8, Mapk9 (PMID 19647727)

Caffeoylquinic acid analog results in increased expression of mRNA:
- Hmox1 (PMID 19647727)

Interactions in context:
- caffeoylquinic acid analog inhibits the reaction [tert-Butylhydroperoxide results in increased activity of CASP3 protein] (PMID 19647727)
- 2-(4-morpholinyl)-8-phenyl-4H-1-benzopyran-4-one inhibits the reaction [caffeoylquinic acid analog results in increased expression of HMOX1 protein] (PMID 19647727)
- caffeoylquinic acid analog results in increased expression of and results in increased activity of HMOX1 protein (PMID 19647727)
- NFE2L2 protein affects the reaction [caffeoylquinic acid analog results in increased expression of HMOX1 protein] (PMID 19647727)
- 2-(4-morpholinyl)-8-phenyl-4H-1-benzopyran-4-one inhibits the reaction [caffeoylquinic acid analog results in increased localization of NFE2L2 protein] (PMID 19647727)
- caffeoylquinic acid analog results in increased localization of and results in increased activity of NFE2L2 protein (PMID 19647727)
